anthracene
Ovis aries, Comparative Toxicogenomics Database, MeSH C034020

Anthracene results in decreased activity of protein:
- PTGS2 (PMID 12163478)
